Relations of Homo sapiens PHOX2B in Comparative Toxicogenomics Database, through Pathway Commons
Pathway Commons computed the links between genes from records about chemicals. Many just mean that two genes share a chemical or a treatment in the cited papers.

PHOX2B is affected by 2-methylcholine [PMID 21179406]; 5-aza-2'-deoxycytidine [PMID 17690560]; CGP 52608 [PMID 28238834]; Mercury [PMID 16823088]; aflatoxin B1 [PMID 27153756]; all-trans-retinoic acid [PMID 21934132, 23724009]; arsenite(3-) [PMID 23974009]; benzo[a]pyrene [PMID 22316170, 27901495]; bisphenol A [PMID 31601247]; dexamethasone [PMID 34742744]; entinostat [PMID 27188386]; paracetamol [PMID 26690555]; valproic acid [PMID 23179753, 25979313, 27188386, 29154799]; vorinostat [PMID 27188386].
PHOX2B is in a complex with RORA.